Organism: Homo sapiens
Assembly: Heterotetramer

Components:
1. VPS37C (Vacuolar protein sorting-associated protein 37C, UniProt A5D8V6), 1 copy
2. MVB12A (Multivesicular body subunit 12A, UniProt Q96EY5), 1 copy
3. TSG101 (Tumor susceptibility gene 101 protein, UniProt Q99816), 1 copy
4. VPS28 (Vacuolar protein sorting-associated protein 28 homolog, UniProt Q9UK41), 1 copy

Reactome: R-HSA-184398
Evidence: biological system reconstruction evidence based on paralogy evidence used in manual assertion (ECO:0005546)
References: PMID 32424346, PMID 17145965, PMID 18005716

Complex: ESCRT-I complex, VPS37C-MVB12A variant
Complex Portal accession: CPX-7147

The ESCRT machinery, consisting of ESCRT-0 (this complex), -I, -II (CPX-2506), -III (CPX-329) and -IV (VPS4A/B complex, CPX-338) has been implicated in membrane scission steps, transforming a single, continuous bilayer into two distinct bilayers, either from within the neck of a vesicle budding away from the cytoplasm or from within a membrane tubule, while segregating cargo throughout the process. Membrane fission processes include: a) the sorting of multivesicular bodies (MVB) in the endocytic pathway; cargoes destined for inclusion into the MVB pathway are covalently modified with ubiquitin, recognized by ubiquitin-binding domains in the early ESCRTs (ESCRT-0, -I, and -II) and sequestered into endosomal microdomains that bud into the endosome as intralumenal vesicles aided by ESCRT-III, b) downregulation of cell-surface receptors, c) repair of plasma membrane wounds, d) abscission of the cellular bridge during cytokineses, d) nuclear envelope sealing by annular fusion and e) budding of virions (especially HIV-1) from the plasma membrane. The ESCRT machinery seems to play an indirect role in the proper functioning of cellular polarity and migration, the miRNA machinery and gene expression regulation. ESCRT-0 binds to and clusters ubiquitinated cargo for delivery into MVBs, and recruits clathrin, ubiquitin ligases, and deubiquitinating enzymes. ESCRT-0 recruits ESCRT-I which engages ESCRT-II to nucleate ESCRT-III polymerization. VPS4A/B complex, also known as ESCRT-IV, disassembles ESCRT-III to recycle its subunits. The ESCRT-III complex facilitates changes in membrane architecture by oligomerizing to form spiral, filament-like tubules, accumulation of which is associated with membrane constriction and fission. Disassembly of ESCRT-III by VPS4A/B may be a required step for fission.

Properties: TSG101, VPS37, and MVB12 assemble into a stalk that consists in part of an unusual antiparallel coiled-coil. TSG101, VPS28, and VPS37 form a headpiece region consisting of three pairs of antiparallel helices, one pair from each subunit, spread out in the shape of a fan. A binary TSG101-VPS37 complex is required to create a high affinity MVB12A binding site. There is evidence that there is some selectivity of pairings of VPS37 and MVB12/UBAP1 family members within ESCRT-I.

Gene Ontology: ESCRT I complex (GO:0000813); endosome membrane (GO:0010008); multivesicular body assembly (GO:0036258); protein transport to vacuole involved in ubiquitin-dependent protein catabolic process via the multivesicular body sorting pathway (GO:0043328); membrane fission (GO:0090148)